RPS25B (SGD:S000004325)
Organism: Saccharomyces cerevisiae S288C
Type: Gene Ontology causal activity model

Annotated activities:
- RPS25B acts in cytoplasmic translation [curator inference: PMID 6814480]
- RPS25B has structural constituent of ribosome [direct assay: PMID 6814480]
Other statements:
- RPS25B (part of cytosolic small ribosomal subunit) [direct assay: PMID 6814480]